iACB23LX: Novel high-quality model of A. baumannii ATCC 17978 (BioModels MODEL2309120001): Phosphonate and phosphinate metabolism
Organism: Acinetobacter baumannii ATCC 17978
2 reactions and 2 genes.

1. 2 aminoethylphosphonate pyruvate transaminase, EC 2.6.1.37
   2-Aminoethylphosphonate + Pyruvate -> Phosphonoacetaldehyde + L-Alanine  (cytosol)
   Genes: YP_001084394.1

2. Phosphonoacetaldehyde hydrolase, EC 3.11.1.1
   Phosphonoacetaldehyde + H2O -> Acetaldehyde + Phosphate + H+  (cytosol)
   Genes: YP_001084395.2